FOXN1 (forkhead box N1)
Homo sapiens, CollecTRI

Content: signed transcription factor to target gene interactions collected from curated and text-mined resources

Repressed targets (2):
- DSG4 (desmoglein 4): GEREDB, SIGNOR, TRRUST; PMID 19683850
- IVL (involucrin): ExTRI, NTNU curated; PMID 10974538

Targets with no sign in the literature, counted as activated by default (55):
- AFP (alpha fetoprotein): ExTRI; PMID 23173703
- AKT1 (AKT serine/threonine kinase 1): ExTRI; PMID 24113181
- AR (androgen receptor): ExTRI; PMID 12111703, 16187311
- ATP7A (ATPase copper transporting alpha): ExTRI; PMID 11267987
- B3GNT9 (UDP-GlcNAc:betaGal beta-1,3-N-acetylglucosaminyltransferase 9): ExTRI; PMID 21763263
- BAZ2A (bromodomain adjacent to zinc finger domain 2A): ExTRI; PMID 23796711
- CARM1 (coactivator associated arginine methyltransferase 1): ExTRI; PMID 22723830
- CD79A (CD79a molecule): ExTRI; PMID 23071088
- CDH1 (cadherin 1): ExTRI; PMID 20714342, 23671646
- CHD4 (chromodomain helicase DNA binding protein 4): ExTRI; PMID 20693977, 23444401
- COL1A2 (collagen type I alpha 2 chain): ExTRI; PMID 19888474
- CYP7A1 (cytochrome P450 family 7 subfamily A member 1): ExTRI; PMID 23626788
- DEUP1 (deuterosome assembly protein 1): ExTRI; PMID 22610074
- DLL1 (delta like canonical Notch ligand 1): GEREDB; PMID 16095582
- DLL4 (delta like canonical Notch ligand 4): GEREDB; PMID 16095582
- DSC2 (desmocollin 2): GEREDB; PMID 15739220
- EGFR (epidermal growth factor receptor): ExTRI; PMID 20233718, 22387311
- EP400 (E1A binding protein p400): ExTRI; PMID 20133580
- ERBB2 (erb-b2 receptor tyrosine kinase 2): ExTRI; PMID 12845342, 9368008
- ESR1 (estrogen receptor 1): ExTRI; PMID 22457607
- FOXN1 (forkhead box N1): ExTRI; PMID 21908422, 22723830
- GLB1 (galactosidase beta 1): ExTRI; PMID 12566311, 8675647
- H2AZ1 (H2A.Z variant histone 1): ExTRI; PMID 20332092
- IBSP (integrin binding sialoprotein): ExTRI; PMID 7798325
- IFNG (interferon gamma): ExTRI; PMID 18353770
- IL2 (interleukin 2): ExTRI; PMID 21051540
- IL6 (interleukin 6): ExTRI; PMID 20185820
- INS (insulin): ExTRI; PMID 24075908
- INSM1 (INSM transcriptional repressor 1): ExTRI; PMID 19604042
- KDM3A (lysine demethylase 3A): ExTRI; PMID 21051540
- KLK3 (kallikrein related peptidase 3): ExTRI; PMID 12111703
- KRT14 (keratin 14): ExTRI; PMID 21908422
- LECT2 (leukocyte cell derived chemotaxin 2): ExTRI; PMID 18644872
- LRRC3B (leucine rich repeat containing 3B): ExTRI; PMID 18757430
- LXN (latexin): ExTRI; PMID 21466706
- MBD3 (methyl-CpG binding domain protein 3): ExTRI; PMID 11274056, 18500823
- MMP1 (matrix metallopeptidase 1): ExTRI; PMID 21056989
- MMP9 (matrix metallopeptidase 9): ExTRI; PMID 10811139
- MTA2 (metastasis associated 1 family member 2): ExTRI; PMID 11368903
- MYLK (myosin light chain kinase): ExTRI; PMID 22015949
- NELFE (negative elongation factor complex member E): ExTRI; PMID 22723830
- NOTCH1 (notch receptor 1): ExTRI; PMID 19103190, 23566955, 24113181
- PDGFB (platelet derived growth factor subunit B): ExTRI; PMID 23750244
- PRDM5 (PR/SET domain 5): ExTRI; PMID 24395656
- PRKG1 (protein kinase cGMP-dependent 1): ExTRI; PMID 23173703
- PRL (prolactin): ExTRI; PMID 24075908
- PTHLH (parathyroid hormone like hormone): ExTRI; PMID 8537338
- RORA (RAR related orphan receptor A): ExTRI; PMID 23922987
- SPG21 (SPG21 abhydrolase domain containing, maspardin): ExTRI; PMID 20010697
- SUMO1 (small ubiquitin like modifier 1): ExTRI; PMID 19242820
- TH (tyrosine hydroxylase): ExTRI; PMID 18784308
- TIMP3 (TIMP metallopeptidase inhibitor 3): ExTRI; PMID 8824499
- TKT (transketolase): ExTRI; PMID 19024294
- TP53 (tumor protein p53): ExTRI; PMID 12431761
- WNT4 (Wnt family member 4): ExTRI; PMID 17050676
